Relations of Homo sapiens IL10RB in Comparative Toxicogenomics Database, through Pathway Commons
This database curates links between chemicals and genes. Its gene-to-gene pairs are inferred by rule, often only because both genes are linked to the same chemical, so the cited papers may not show a direct effect.

IL10RB has its expression controlled by INS [PMID 28628672].
IL10RB is affected by (-)-epigallocatechin 3-gallate [PMID 16084531, 22079256]; 1-nitropyrene [PMID 19428942]; 2,3,7,8-tetrachlorodibenzodioxine [PMID 20106945, 21041162, 21632981, 33387578]; 2-methylcholine [PMID 21179406]; 3-isobutyl-1-methyl-7H-xanthine [PMID 28628672]; 5-aza-2'-deoxycytidine [PMID 23300844]; Arsenic [PMID 19962721]; FR900359 [PMID 37730182]; Lactic Acid [PMID 30851411]; N,N,N',N'-tetrakis(2-pyridylmethyl)ethylenediamine [PMID 19013360]; N-acetyl-L-cysteine [PMID 16084531]; aflatoxin B1 [PMID 30157460]; all-trans-retinoic acid [PMID 15498508, 33167477]; benzene [PMID 33064461]; benzo[a]pyrene [PMID 27901495]; bisphenol A [PMID 28628672]; caffeine [PMID 35688186]; cisplatin [PMID 23300844, 27594783]; cyclosporin A [PMID 25562108]; dexamethasone [PMID 28628672]; dicrotophos [PMID 28302478]; disodium selenite [PMID 18175754]; entinostat [PMID 27188386]; fluoride salt [PMID 19962721]; indometacin [PMID 28628672].
IL10RB is affected by iron(2+) sulfate (anhydrous) [PMID 19428942]; lipopolysaccharide [PMID 31059760]; nickel atom [PMID 23195993]; paracetamol [PMID 21420995, 22230336, 31059760, 33387578]; potassium chromate [PMID 22079256]; tamibarotene [PMID 15498508]; testosterone enanthate [PMID 17440010]; trichostatin A [PMID 24935251]; valproic acid [PMID 19101580, 23179753, 24935251, 27188386]; zinc dichloride [PMID 19428942].